Signaling model of the IL6R-ADAR1-STAT3 interplay in multiple myeloma
IL6R-STAT3-ADAR1 (P150) interplay promotes oncogenicity in multiple myeloma with 1q21 amplification. Phaik Ju Teoh, et al. Haematologica. 2020 May;105(5):1391-1404. PMC7193471, F8

Signaling model of the IL6R-ADAR1-STAT3 interplay in multiple myeloma. (A) High levels of IL6 in multiple myeloma (MM) cells within the bone marrow microenvironment leads to persistent activation of the STAT3 pathway. Activated STAT3 (phosphorylated at Y705 by JAK) will drive the transcription of its target genes, including ADAR1-P150. P150 shuttles in and out of nucleus. Cytoplasmic P150 in turn regulates STAT3 activity in a positive feedback loop by forming a physical interaction with STAT3, resulting in protein stabilization of the latter. More STAT3 can therefore be translocated into the nucleus for its transcriptional function, leading to a cascade of oncogenicity deriving from the actions of its downstream targets. (B) 1q21 amplification leads to high expression of both IL6R and ADAR1. Cells with high expression of IL6R are highly sensitized to IL6 stimulation, leading to a constitutive activation of the STAT3 pathway. High expression of ADAR1-P150 mediates STAT3 activity in a feedback loop, as described in (A), causing hyperactivation of the STAT3 pathway. Convergence of mechanisms from concomitant high expression of both IL6R and ADAR1 culminates in enhanced survival of MM cell survival, potentially contributing to the poor disease prognosis in patients with 1q21 amplification.

Automatic matches of the figure's words to Homo sapiens gene names (unchecked): IL6, IL6R, JAK2, STAT3, BCL2, MCL1
